Reaction: 1,2-Diacyl-sn-glycerol(16:1(9Z)/16:0) + Phosphatidylcholine(14:0/16:0) = 1-14:0-2-lysophosphatidylcholine + Triacylglycerol (16:1(9Z)/16:0/16:0)
Not balanced or not checked.

The same reaction in each source database:
- BiGG: 1-14:0-2-lysophosphatidylcholine + Triacylglycerol (16:1(9Z)/16:0/16:0) = 1,2-Diacyl-sn-glycerol(16:1(9Z)/16:0) + Phosphatidylcholine(14:0/16:0)

Names: Phospholipid: diacylglycerol acyltransferase (16:1(9Z)/16:0/16:0)

Source identifiers: BiGG PLDAGAT_HDE_PALM_PALM_PC_1_c
MetaNetX MNXR161500
